MNXR133514: reaction in the MetaNetX namespace

Reaction: L-leucine + 4-nitroaniline = L-Leucinyl-p-nitroanilide + H2O
Mass and charge balanced.
Compounds:
- L-leucine (MNXM1106761; chebi:57427), C6H13NO2, charge 0, SMILES CC(C)C[C@H]([NH3+])C(=O)[O-]
- 4-nitroaniline (MNXM2087; chebi:17064), C6H6N2O2, charge 0, SMILES NC1=CC=C([N+](=O)[O-])C=C1
- L-Leucinyl-p-nitroanilide (MNXM168140; sabiorkM:22947), C12H17N3O3, charge 0, SMILES CC(C)CC(N)C(=O)NC1=CC=C([N+](=O)[O-])C=C1
- H2O (WATER; mnx:WATER), H2O, charge 0, SMILES [H]O[H]
EC numbers: 3.3.2.6 (leukotriene-A4 hydrolase); 3.4.11; 3.4.11.1 (leucyl aminopeptidase); 3.4.11.10 (bacterial leucyl aminopeptidase); 3.4.11.2 (membrane alanyl aminopeptidase); 3.4.11.23 (PepB aminopeptidase); 3.4.11.24 (aminopeptidase S); 3.4.11.3 (cystinyl aminopeptidase)

The same reaction in each source database:
- SABIO-RK 7842: H2O + L-Leucinyl-p-nitroanilide = L-Leucine + 4-Nitroaniline
